ytfJ
Escherichia coli K-12 MG1655, RegulonDB 14.5

Location: 4438708-4439262, reverse strand
Promoter sequences: the transcription start is the capital letter

Genes in order:
1. ytfJ (b4216): PF09695 family protein YtfJ

Transcription units:
- ytfJ, from promoter ytfJp (sigma24), start -24 from ytfJ, sequence gcgggaaattcgataaatagcacatatgattaaaactcagacccaagtggtcggatcaccTgcatatcataagaaggaaac. Weak evidence.
